# Codeine
KEGG drug group DG01076

## Class
- Neuropsychiatric agent
- DG01564  Opioid receptor agonist
- DG01563  mu-Opioid receptor agonist
- Analgesic
- DG01984  Opioid analgesics
- Metabolizing enzyme substrate
- DG01644  CYP2D6 substrate
- DG01633  CYP3A/CYP3A4 substrate
- DG02913  CYP3A4 substrate
- DG02924  UGT substrate
- DG03189  UGT2B4 substrate
- DG03190  UGT2B7 substrate

## Members
- C06174  Codeine
- D00195  Codeine (USP)
- D02101  Codeine phosphate (USP); Codeine phosphate hydrate (JP19)  <JP>
- D03579  Codeine polistirex (USAN)
- D03580  Codeine sulfate (USP)  <US>
- D07740  Codeine hydrochloride

## Comment
- ATC code: R05DA04
